Organism: Homo sapiens
Source: miRTarBase
Content: experimentally tested microRNA to target interactions; genes are those of the organism named

Weak evidence from HITS-CLIP, PMID 19536157 (31):
UBD PEX16 MED8 MTMR6 GPAT4 LRRC4 GJB1 C1D FKRP PAFAH2 IMP4 TMEM178B CYSLTR2 SLC12A3 HARS1 LHX5 RETSAT TMEM44 TMT1A CLMN ZDHHC22 PTCD1 DIP2A RNPEPL1 MAPK1
RNF150 ATP2B4 ZNF619 KCNH1 ATP5MF-PTCD1 DDX42

Weak evidence from HITS-CLIP, PMID 23313552 (1):
SPATA2

Weak evidence from HITS-CLIP, PMID 23824327 (126):
TECPR2, IFT38, RUNDC1, PTPN14, SH2D4A, GTF2H5, IRAK4, ZNF48, ADAM19, BNC2, DVL1, KCTD7, DUSP28, CAPRIN1, ATP6AP1L, GRID1, TRIM33, ZBTB21, BUD23, FAM177A1, PAOX, STC2, ZNF22, KCNQ3, MAPK14,
FCRL4, MAGEB4, NFE2L1, NIPA1, MKKS, PITPNM3, SMG7, ZMIZ2, EIF4E, ZSCAN22, EMX2, TFAP2A, CD68, ATP9A, UFM1, IL2RA, LSAMP, PATJ, KLHL12, PLXNA3, SPTLC2, RAB11FIP1, DENR, ZNF664, KCNJ11,
CALHM5, C1orf50, CELF1, AMDHD2, PNPLA3, PEX5L, EEIG2, ZNF398, CCR5, TAFAZZIN, CGGBP1, ANTXR2, FBXO2, ZNF284, ZNF638, AGO3, ZNF347, TBC1D13, PEX26, RFFL, CYP2B6, SHB, KRT32, RTTN, CDH8,
CCDC9B, SPI1, POU2F1, FAM110A, LCOR, MBOAT1, MPZ, SLC27A2, RELCH, SEC63, TSKU, ONECUT3, MRPS27, LRRC8B, ZNF644, SPN, EPHX2, PSMB5, MEX3A, MYOCD, TDRD6, TIPE1, CLNK, RAP2B, SRRM4,
TMEM239, CYBB, NFAM1, SLC1A1, SZRD1, SEMA3E, CCRL2, SLC5A12, NOVA2, SLC25A32, PTGIS, SHISA6, VDAC2, RAD51L3-RFFL, GJD3, UNC13D, TRIM66, PPP1R3G, IQCE, TMEM87B, SPIB, SP9, ZNF512B, FPR1, NEURL1B,
RCOR1

Weak evidence from HITS-CLIP, PMID 24906430 (1):
- LINS1 (lines homolog 1)

Weak evidence from HITS-CLIP, PMID 27418678 (2):
- CACNA1A (calcium voltage-gated channel subunit alpha1 A)
- PRKAR2A (protein kinase cAMP-dependent type II regulatory subunit alpha)

Weak evidence from HITS-CLIP, PMID 28735896 (5):
- CPE (carboxypeptidase E)
- CPLANE2 (ciliogenesis and planar polarity effector complex subunit 2)
- TNPO3 (transportin 3)
- ZFP36L2 (ZFP36 like 2 zinc finger CCCH-type)
- ZSWIM5 (zinc finger SWIM-type containing 5)

Weak evidence from PAR-CLIP, PMID 20371350 (4):
- BACH1 (BTB domain and CNC homolog 1)
- CCNT1 (cyclin T1)
- MTMR10 (myotubularin related protein 10)
- QSER1 (glutamine and serine rich 1)

Weak evidence from PAR-CLIP, PMID 21572407 (7):
GABARAPL1, GDE1, HOXA10, KMT2D, MBNL1, PPP1R37, RNF20

Weak evidence from PAR-CLIP, PMID 22012620 (11):
PABPN1L, AMOTL1, TBPL2, TMEM74B, CCDC43, SRARP, ADRB1, SLCO1B3, QKI, CSNK2A1, FBXL19

Weak evidence from PAR-CLIP, PMID 22100165 (2):
- BEST3 (bestrophin 3)
- PTPRG (protein tyrosine phosphatase receptor type G)

Weak evidence from PAR-CLIP, PMID 22291592 (2):
- LDLRAD2 (low density lipoprotein receptor class A domain containing 2)
- DNAJC30 (DnaJ heat shock protein family (Hsp40) member C30)

Weak evidence from PAR-CLIP, PMID 23592263 (7):
- BARHL1 (BarH like homeobox 1)
- CAPN15 (calpain 15)
- DYNLL2 (dynein light chain LC8-type 2)
- EHD1 (EH domain containing 1)
- PLD6 (phospholipase D family member 6)
- PPP6R1 (protein phosphatase 6 regulatory subunit 1)
- YAE1 (YAE1 maturation factor of ABCE1)

Weak evidence from PAR-CLIP, PMID 26701625 (2):
HDLBP, NF2

Weak evidence from PAR-CLIP, PMID 27292025 (4):
- AKAP5 (A-kinase anchoring protein 5)
- MIMS2 (mitochondrial inner membrane structural 2)
- AK3 (adenylate kinase 3)
- TACC2 (transforming acidic coiled-coil containing protein 2)

microRNA: hsa-miR-7113-3p
